Caption: The putative metabolic pathway of diphenylamine by P. putida strain DPA1, as depicted by the genomic analysis of the bacterium. The genes and enzymes involved in each step are indicated.
Paper: Metabolic and Evolutionary Insights in the Transformation of Diphenylamine by a Pseudomonas putida Strain Unravelled by Genomic, Proteomic, and Transcription Analysis. Evangelia S. Papadopoulou, et al. Front Microbiol. 2018;9:676. PMC5897751, Figure 2
Pathway figure: Putative metabolic pathway of diphenylamine by P
